Sarcomere organization enabled by smyd1b Drer
GO-CAM causal activity model. Organism: Danio rerio.
Gene products: smyd1b

Activities:
1. activity of smyd1b [PMID 33958316]
   is causally upstream of or within sarcomere organization [PMID 33958316]
2. activity of smyd1b [PMID 33958316]
   is causally upstream of or within skeletal muscle fiber development [PMID 33958316]
3. activity of smyd1b [PMID 33958316]
   is causally upstream of or within regulation of cardiac muscle fiber development [PMID 33958316]
Other statements:
- molecular_function
- regulation of cardiac muscle fiber development
- sarcomere organization
- skeletal muscle fiber development
- smyd1b